TBCA (Homo sapiens): relations recorded in Comparative Toxicogenomics Database
Gene-to-gene relations here were derived automatically, often by joining two papers through a shared chemical. They need not mean that one gene acts on the other.

TBCA has its expression controlled by FGF2 [PMID 37664457].
TBCA has its state changed by AQP7 [PMID 11972053, 32406909]; AQP9 [PMID 11972053, 19341753, 32406909]; AS3MT [PMID 28537708, 32406909]; CTSL [PMID 23968587, 32406909]; GSTO1 [PMID 16930657, 32406909]; PNP [PMID 12928150, 19248796, 32406909]; SLCO1B1 [PMID 16479312, 32406909].
TBCA is affected by 3,3',4,4'-tetrachlorobiphenyl [PMID 20638727]; 4,4'-sulfonyldiphenol [PMID 34186270]; all-trans-retinoic acid [PMID 33167477]; arsenite(3-) [PMID 32406909]; chloropicrin [PMID 26352163]; cobalt dichloride [PMID 19376846]; disodium selenite [PMID 18175754]; doxorubicin [PMID 29803840]; ivermectin [PMID 32959892]; microcystin RR [PMID 19111056]; phenobarbital [PMID 19159669]; theophylline [PMID 18951874].
TBCA is in a complex with G3BP1.